gamma-hexachlorocyclohexane dehydrochlorinase
KEGG ortholog K15236
Symbol: linA
EC: 4.5.1.-

Reactions catalysed
* Lindane <=> gamma-Pentachlorocyclohexene + Hydrochloric acid (R05386)
* gamma-Pentachlorocyclohexene <=> 1,3,4,6-Tetrachloro-1,4-cyclohexadiene + Hydrochloric acid (R05387)

Pathways
* Chlorocyclohexane and chlorobenzene degradation (map00361)
* Metabolic pathways (map01100)
* Microbial metabolism in diverse environments (map01120)

Cross-references
* GO: 0018830

References
* Nagata Y et al. Complete analysis of genes and enzymes for gamma-hexachlorocyclohexane degradation in Sphingomonas paucimobilis UT26. J Ind Microbiol Biotechnol 23:380-390 (1999) doi:10.1038/sj/jim/2900736
* Kumari R et al. Cloning and characterization of lin genes responsible for the degradation of Hexachlorocyclohexane isomers by Sphingomonas paucimobilis strain B90. Appl Environ Microbiol 68:6021-8 (2002) doi:10.1128/AEM.68.12.6021-6028.2002
